Compound: Debrisoquin
KEGG compound C13650
Also called: Debrisoquine

Properties:
* Formula: C10H13N3
* Exact mass: 175.1109
* Mol weight: 175.23

Classification:
* Anatomical Therapeutic Chemical (ATC) classification > C CARDIOVASCULAR SYSTEM > C02 ANTIHYPERTENSIVES > C02C ANTIADRENERGIC AGENTS, PERIPHERALLY ACTING > C02CC Guanidine derivatives > C02CC04 Debrisoquine
* Drug groups > Cardiovascular agent > DG01739  Peripherally-acting antiadrenergic > DG00259  Debrisoquine

Comment:
* ATC code: C02CC04
* Drug group: DG00259

Cross-references:
* CAS: 1131-64-2
* PubChem: 7846928
* ChEBI: 34665
* NIKKAJI: J7.269I
